Fatty acid beta-oxidation in Pseudomonas entomophila (strain DSM 28517 / CCUG 61470 / CECT 7985 / L48)

Class: Lipid metabolism

Member: 3-ketoacyl-CoA thiolase, gene fadA (PSEEN3727), UniProt Q1I7D5, EC 2.3.1.16
  an acyl-CoA + acetyl-CoA = a 3-oxoacyl-CoA + CoA [RHEA:21564]
  Location: Cytoplasm
  Function: Catalyzes the final step of fatty acid oxidation in which acetyl-CoA is released and the CoA ester of a fatty acid two carbons shorter is formed.
  Evidence for the pathway: by sequence model
Member: Fatty acid oxidation complex subunit alpha, gene fadB (PSEEN3728), UniProt Q1I7D4, EC 4.2.1.17, 5.1.2.3, 5.3.3.8, 1.1.1.35
  a (3S)-3-hydroxyacyl-CoA + NAD(+) = a 3-oxoacyl-CoA + NADH + H(+) [RHEA:22432]
  a (3S)-3-hydroxyacyl-CoA = a (2E)-enoyl-CoA + H2O [RHEA:16105]
  a 4-saturated-(3S)-3-hydroxyacyl-CoA = a (3E)-enoyl-CoA + H2O [RHEA:20724]
  (3S)-3-hydroxybutanoyl-CoA = (3R)-3-hydroxybutanoyl-CoA [RHEA:21760]
  a (3Z)-enoyl-CoA = a 4-saturated (2E)-enoyl-CoA [RHEA:45900]
  a (3E)-enoyl-CoA = a 4-saturated (2E)-enoyl-CoA [RHEA:45228]
  Evidence for the pathway: by sequence model
